Reaction: ATP + BARA-MONOMER = ADP + MONOMER0-4210
Not balanced or not checked.

The same reaction in each source database:
- ModelSEED: ATP + BARA-MONOMER = ADP + MONOMER0-4210

Names: BARA-RXN.c

Source identifiers: ModelSEED rxn27731
MetaNetX MNXR178114
